MNXR125932: deoxycholoyl-CoA hydrolase

Reaction: deoxycholoyl-CoA + H2O = H(+) + CoA + deoxycholate
Mass and charge balanced.
EC numbers: 3.1.2.26 (Transferred entry: 2.8.3.25)

The same reaction in each source database:
- ModelSEED rxn05048 (deoxycholoyl-CoA hydrolase; R07295; bile-acid-CoA hydrolase): H2O + Deoxycholoyl-CoA = CoA + H+ + Deoxycholate
